Therapeutics impacting lung macrophages (LMs)
Lung Macrophage Functional Properties in Chronic Obstructive Pulmonary Disease. Kentaro Akata, et al. Int J Mol Sci. 2020 Feb;21(3):853. PMC7037150, F4

Therapeutics impacting lung macrophages (LMs). Macrolides increase the phagocytic ability of LMs, which could be related to an increase in mannose receptor expression (CD206) and involve the phosphoserine (PS) pathway [,,]. Statins regulate prenylation of the renin–angiotensin system (Ras) homolog family member (Rho)-guanosine triphosphatases (GTPases) that block 3-hydroxy-3-methylglutaryl coenzyme A (HMG-CoA) reductase, decreasing the production of mevalonate and downstream prenylation substrates such as farnesyl pyrophosphate (FPP) and geranylgeranyl pyrophosphate (GGPP). Statins strengthen efferocytosis mediated by RhoA inhibition through GGPP in addition to lowering cholesterol through FPP []. Mannose-binding lectin (MBL) increases the phagocytic ability of LMs via the Ras-related C3 botulinum toxin substrate (Rac) 1/2/3 signaling pathway, which mediates actin cytoskeleton rearrangement required for macrophage engulfment of apoptotic cells []. T-bar define blocking activity
